A KEGG ortholog group

Functional classification
* KEGG Orthology (KO) > Brite Hierarchies > Protein families: signaling and cellular processes > Transporters
* Transporters > ABC transporters, prokaryotic type > ABC-2 type and other transporters > Drug efflux transporter

This ortholog is drug efflux transport system ATP-binding protein.
KEGG ortholog K25182
Symbol: ybhF

Genes in model organisms
* Escherichia coli K-12 MG1655: ybhF

Cross-references
* COG: COG1131
* TC: 3.A.1.105.15 3.A.1.105.20

References
* Feng Z et al. A Putative Efflux Transporter of the ABC Family, YbhFSR, in Escherichia coli Functions in Tetracycline Efflux and Na(+)(Li(+))/H(+) Transport. Front Microbiol 11:556 (2020) doi:10.3389/fmicb.2020.00556
